Receptor: BMPR1B+ACVR2A
Organism: Homo sapiens

Ligands in cell-cell communication lists:
1. BMP2 (Bone morphogenetic protein 2): listed by CellChatDB v2, CellPhoneDB v5, ICELLNET v2; BMP signalling; secreted signaling; KEGG: hsa04350; Signaling by BMP; ligand-receptor; Cytokine: TGF; PMID 26893264, 22710174, 18436533
2. BMP4 (Bone morphogenetic protein 4): listed by CellChatDB v2, CellPhoneDB v5, ICELLNET v2; BMP signalling; secreted signaling; KEGG: hsa04350; Signaling by BMP; ligand-receptor; Cytokine: TGF; PMID 26893264, 22710174, 18436533
3. BMP5 (Bone morphogenetic protein 5): listed by CellChatDB v2, CellPhoneDB v5, ICELLNET v2; BMP signalling; secreted signaling; KEGG: hsa04350; Signaling by BMP; ligand-receptor; Cytokine: TGF; PMID 26893264, 22710174, 27481709
4. BMP6 (Bone morphogenetic protein 6): listed by CellChatDB v2, CellPhoneDB v5, ICELLNET v2; BMP signalling; secreted signaling; KEGG: hsa04350; Signaling by BMP; ligand-receptor; Cytokine: TGF; PMID 26893264, 22710174, 27481709
5. BMP7 (Bone morphogenetic protein 7): listed by CellChatDB v2, CellPhoneDB v5, ICELLNET v2; BMP signalling; secreted signaling; KEGG: hsa04350; Signaling by BMP; ligand-receptor; Cytokine: TGF; PMID 26893264, 22710174, 27481709
6. BMP8A (Bone morphogenetic protein 8A): listed by CellChatDB v2, CellPhoneDB v5, ICELLNET v2; BMP signalling; secreted signaling; KEGG: hsa04350; Signaling by BMP; ligand-receptor; Cytokine: TGF; PMID 26893264, 22710174, 27481709
7. GDF5 (Growth/differentiation factor 5): listed by CellChatDB v2, CellPhoneDB v5, ICELLNET v2; BMP signalling; secreted signaling; KEGG: hsa04350; Signaling by Growth differentiation factor; ligand-receptor; Cytokine: TGF; PMID 26893264, 22710174, 27481709
8. GDF6 (Growth/differentiation factor 6): listed by CellChatDB v2, CellPhoneDB v5, ICELLNET v2; BMP signalling; secreted signaling; KEGG: hsa04350; Signaling by Growth differentiation factor; ligand-receptor; Cytokine: TGF; PMID 26893264, 22710174, 27481709
9. GDF7 (Growth/differentiation factor 7): listed by CellChatDB v2, CellPhoneDB v5, ICELLNET v2; BMP signalling; secreted signaling; KEGG: hsa04350; Signaling by Growth differentiation factor; ligand-receptor; Cytokine: TGF; PMID 26893264, 22710174, 27481709
10. BMP8B (Bone morphogenetic protein 8B): listed by CellChatDB v2, ICELLNET v2; BMP signalling; secreted signaling; KEGG: hsa04350; Cytokine: TGF; PMID 26893264, 27481709